EC 1.13.11.54: acireductone dioxygenase [iron(II)-requiring] (BRENDA)
Reaction: 1,2-dihydroxy-5-(methylsulfanyl)pent-1-en-3-one + O2 = 4-(methylsulfanyl)-2-oxobutanoate + formate
Class: Oxidoreductases > Acting on single donors with incorporation of molecular oxygen (oxygenases) > With incorporation of two atoms of oxygen
Synonyms: 1,2-dihydroxy-3-keto-5-methylthiopentene dioxygenase, aci-reductone dioxygenase, acireductone dioxygenase, acireductone dioxygenase 1, ADI1, ARD, ARD', ARD1, ARD4, ARDp, Fe(II)-bound acireductone dioxygenase, Fe-ARD, MTCBP-1, MtnD, OsARD1, Ymr009p
KEGG pathways: Cysteine and methionine metabolism
MetaCyc pathways: 3-methylthiopropanoate biosynthesis; S-methyl-5-thio-alpha-D-ribose 1-phosphate degradation I
BRENDA pathways: methionine metabolism

Protein:
- Klebsiella pneumoniae, Homo sapiens, Saccharomyces cerevisiae, Saccharomyces cerevisiae Y700, Klebsiella oxytoca [Dai 2001, Hirano 2005, Allpress 2013]
- cultivar Nootripathu; Oryza sativa Indica Group [Ramanathan 2018]
- indica cultivar Pin Gaew 56; Oryza sativa [Sauter 2005]
- variety Zhonghua11; Oryza sativa Japonica Group [Liang 2019]
- A0A2V2XFM8, A0A2V2VIR7; Trypanosoma cruzi [Quintero-Troconis 2018]
- A0A481SQ81; Malus domestica [Guo 2020]
- Adi1 (Q99JT9); Mus musculus [Ju 2006, Deshpande 2016]
- ADI1 (Q9BV57); Homo sapiens [Chang 2016, Deshpande 2017, Liu 2020, Milaczewska 2018]
- At4g14716 (Q0WSS4); Arabidopsis thaliana, Arabidopsis thaliana Columbia-0 [Friedman 2011]
- mtnD (Q9ZFE7); Klebsiella oxytoca, Klebsiella oxytoca ATCC 8724 [Dai 1999, Chai 2008, Valdez 2014]

Natural substrates and products:
- OsARD1 is a primary ethylene response gene. Enzyme catalyzes the penultimate step in the methionine cycle.; Oryza sativa [Sauter 2005]
- acireductone dioxygenase 1 primarily performs the on-pathway reaction with bound Fe2+ as metal cofactor. Acireductone dioxygenase 1 physically interacts with its regulator Arabidopsis thaliana G protein beta, identification of a potential Arabidopsis thaliana G protein beta-acireductone dioxygenase 1 interface, overview; Arabidopsis thaliana, Arabidopsis thaliana Columbia-0 [Friedman 2011]
- 1,2-dihydroxy-5-(methylsulfanyl)pent-1-en-3-one + O2 -> 4-(methylsulfanyl)-2-oxobutanoate + formate; Homo sapiens, Trypanosoma cruzi, Oryza sativa Japonica Group, Malus domestica, Oryza sativa Indica Group [Liu 2020, Quintero-Troconis 2018, Milaczewska 2018, Liang 2019, Guo 2020, Ramanathan 2018]
- 1,2-dihydroxy-5-(methylthio)pent-1-en-3-one + O2 -> 3-(methylthio)propanoate + formate + CO; Klebsiella pneumoniae [Dai 2001]
- 1,2-dihydroxy-5-(methylthio)pent-1-en-3-one + O2 -> 4-(methylthio)-2-oxobutanoate + formate; Klebsiella oxytoca, Arabidopsis thaliana, Arabidopsis thaliana Columbia-0 [Allpress 2013, Friedman 2011]
- 1,2-dihydroxy-5-(methylthio)pent-1-en-3-one + O2 -> 4-(methylthio)-2-oxobutanoate + formate (enzyme of the methionine salvage pathway); Klebsiella oxytoca [Dai 1999]

Substrates and products:
- human ARD is capable of metal-dependent dual chemistry. The Fe2+-bound ARD shows the highest activity and catalyzes on-pathway chemistry, i.e. reaction of EC 1.13.11.54, whereas Ni2+, Co2+ or Mn2+ forms catalyze off-pathway chemistry, i.e. reasctions of EC 1.13.11.53. The enzymatic activity is metal ion cofactor dependent and the activity trend in decreasing order is Fe2+ > Ni2+ = Co2+ > Mn2+; Homo sapiens [Deshpande 2017]
- the enzyme has two different catalytic domains, its N-terminal half related to acireductone dioxygenase and its C-terminal half related to thioredoxin-related protein of 14 kDa. Enolase from Trypanosoma cruzi is inhibited by its interaction with metallocarboxypeptidase-1 and the enzyme; Trypanosoma cruzi [Quintero-Troconis 2018]
- (1Z)-1,2-dihydroxyhex-1-en-3-one + O2 -> 2-oxovalerate + formic acid (i.e. desthio-acireductone); Mus musculus, Homo sapiens [Deshpande 2016, Deshpande 2017]
- 1,2-dihydroxy-3-oxopent-1-ene + O2 -> 2-oxo-butanoate + formate; Oryza sativa [Sauter 2005]
- 1,2-dihydroxy-5-(methylthio)pent-1-en-3-one + O2 -> 3-(methylthio)propanoate + formate + CO; Mus musculus [Ju 2006]
- 1,2-dihydroxy-5-(methylthio)pent-1-en-3-one + O2 -> 4-(methylthio)-2-oxobutanoate + formate (Fe2+ bound to the enzyme protein. If Ni2+ or Co2+ is bound instead of Fe+, the reaction catalzed by EC 1.13.11.53 occurs instead); Klebsiella oxytoca [Dai 1999]
- 1,2-dihydroxy-5-(methylthio)pent-1-en-3-one + O2 -> 4-(methylthio)-2-oxobutanoate + formate (ordered-sequential mechanism); Klebsiella pneumoniae [Dai 2001]
- 1,2-dihydroxy-5-(methylthio)pent-1-en-3-one + O2 => 2-keto-4-methyl thiobutyrate + formate; Homo sapiens, Saccharomyces cerevisiae, Saccharomyces cerevisiae Y700 [Hirano 2005]
- 1,2-dihydroxy-hex-1-en-3-one + O2 -> ?; Homo sapiens [Milaczewska 2018]
- 1,2-dihydroxyhex-1-en-3-one + O2 -> 2-oxopentanoate + formate (incorporation of O2 into C1 and C2 of 1,2-dihydroxy-3-keto-1-hexene); Klebsiella pneumoniae [Dai 2001]

Metals and ions:
- the identity of bound metal ion does not affect the oligomeric state of ARD; Mus musculus [Deshpande 2016]
- Co2+ (the Ni2+ bound protein catalyzes the reaction of EC 1.13.11.53); Mus musculus [Deshpande 2016]
- Co2+ quantum-classical dynamics simulations with Co2+ bound. both Fe2+-like (reaction of EC 1.13.11.54) and Ni2+-like (reaction of EC 1.13.11.53) routes are accessible to Co2+-ARD, but the mechanism involves a bifurcating transition state, and so the exact product distribution is determined by the reaction dynamics; Klebsiella oxytoca [Valdez 2014]
- Fe (enzyme contains 1 atom of Fe); Klebsiella pneumoniae [Dai 2001]
- Fe2+ (Fe2+ can be replaced by Mg2+, albeit with lower activity); Mus musculus [Ju 2006]
- Fe2+ (Fe2+-form of enzyme, less than 1 mol per mol of protein); Homo sapiens [Deshpande 2017]
- Fe2+ (Ni2+ bound ARD is the most stable followed by Co2+ and Fe2+, and Mn2+-bound ARD being the least stable); Mus musculus [Deshpande 2016]
- Fe2+ (apoenzyme is catalytically inactive. Addition of Fe2+ yields activity. Production of the enzyme in intact Escherichia coli depends on the availability of the Fe2+. Enzyme contains 0.9 Fe2+ per enzyme molecule); Klebsiella oxytoca [Dai 1999]
- Fe2+ (bacterially expressed AsARD1 preferentially binds Fe2+ rather than Ni2+); Oryza sativa [Sauter 2005]
- Fe2+ (dependent on); Homo sapiens, Malus domestica [Milaczewska 2018, Guo 2020]
- Fe2+ (dependent on, acireductone dioxygenase 1 is an active metalloenzyme, Fe2+ is active site bound); Arabidopsis thaliana [Friedman 2011]
- Fe2+ (dependent on. Fe2+ transmits electrons from the residues, coordinating it to bound dioxygen and populating its formerly p*-orbital. This leads to dioxygen splitting in the second intermediate and eventual access to the Fe2+-dependent acireductone dioxygenase reaction route); Klebsiella oxytoca [Allpress 2013]
- Fe2+ (required); Oryza sativa Japonica Group [Liang 2019]
- Iron (ligands are H96, H98, E102 and H140, the same as in the isoform requiring Ni2+, EC 1.13.11.54. Structural and functional differences between FeARD' and NiARD' forms are triggered by subtle differences in the local backbone. Both enzymes bind their respective metals with pseudo-octahedral geometry and both may lose a His ligand upon binding of substrate under anaerobic conditions); Klebsiella oxytoca [Chai 2008]
- Mn2+ (the Ni2+ bound protein catalyzes the reaction of EC 1.13.11.53); Mus musculus [Deshpande 2016]
- Ni2+ (the Ni2+ bound protein catalyzes the reaction of EC 1.13.11.53); Mus musculus [Deshpande 2016]

Activators (+):
- Arabidopsis thaliana G protein beta (possible mechanism for Arabidopsis thaliana G protein beta activation of acireductone dioxygenase 1 activity, overview); Arabidopsis thaliana [Friedman 2011]

KM:
- 0.047 mM for O2; Klebsiella pneumoniae [Dai 2001]
- 0.052 mM for 1,2-dihydroxyhex-1-en-3-one; Klebsiella pneumoniae [Dai 2001]
- 0.1185 mM for (1Z)-1,2-dihydroxyhex-1-en-3-one (Fe2+ bound enzyme, pH 7.0, 25°C); Mus musculus [Deshpande 2016]
- 1.1 mM for O2; Oryza sativa [Sauter 2005]
- 210 mM for 1,2-dihydroxy-5-(methylthio)pent-1-en-3-one; Klebsiella oxytoca [Dai 1999]
- 210 mM for O2; Klebsiella oxytoca [Dai 1999]
- 25.9 mM for 1,2-dihydroxy-3-oxopent-1-ene; Oryza sativa [Sauter 2005]

kcat:
- 11.7 s-1 for 1,2-dihydroxy-3-oxopent-1-ene; Oryza sativa [Sauter 2005]
- 11.8 s-1 for O2; Oryza sativa [Sauter 2005]
- 111.7 s-1 for (1Z)-1,2-dihydroxyhex-1-en-3-one (Fe2+ bound enzyme, pH 7.0, 25°C); Mus musculus [Deshpande 2016]
- 260 s-1 for 1,2-dihydroxyhex-1-en-3-one; Klebsiella pneumoniae [Dai 2001]
- 260 s-1 for O2; Klebsiella pneumoniae [Dai 2001]

kcat/KM:
- 950 mM-1 s-1 for (1Z)-1,2-dihydroxyhex-1-en-3-one (Fe2+ bound enzyme, pH 7.0, 25°C); Mus musculus [Deshpande 2016]

Function:
- Fe2+-dependent acireductone dioxygenase passes through an additional split dioxygen intermediate and then proceeds through an epoxy-like transition state with a small activation energy to the two products, crystal structure analysis, structure modeling and molecular simulations of the Fe2+ and Ni2+ enzyme, cf. 1.13.11.53, QM-DMD domain, overview. The ability of Fe2+-dependent acireductone dioxygenase to stabilize an additional intermediate and thus produce the two products is due to the RedOx flexibility of the Fe2+ as compared to the more electron-rich Ni2+; Klebsiella oxytoca [Allpress 2013]
- identification of potential effectors in the Arabidopsis thaliana G protein beta signaling pathway by an activation tagging approach to randomly create dominant suppressors of agb1-2, overview. Homology modeling of acireductone dioxygenase 1, overview; Arabidopsis thaliana [Friedman 2011]
- metabolism (the enzyme plays an important role in ethylene synthesis pathway); Oryza sativa Japonica Group [Liang 2019]
- physiological function (either facilitates recycling of methionine in living cells or exits this recycling pathway. Fe2+-dependent acireductone dioxygenase produces the 2-oxo acid precursor of methionine and formate); Klebsiella oxytoca [Allpress 2013]
- physiological function (enzyme overexpression improves submergence, drought, and salt tolerances of seedling through the enhancement of ethylene synthesis in rice); Oryza sativa Japonica Group [Liang 2019]
- physiological function (isoform ARD4 regulates the ethylene and carotenoid signaling pathway, increases ethylene and carotenoid concentrations, and accelerates fruit ripening. Furthermore, ARD4 increases the antioxidative ability and cold hardiness in tomato); Malus domestica [Guo 2020]
- physiological function (matrix metalloproteinase MT1-MMP physically interacts with claudin-1 and acireductone dioxygenase 1, both associated with hepatitis C virus cell entry); Homo sapiens [Chang 2016]
- physiological function (one function of acireductone dioxygenases is to operate in the methionine salvage pathway. Acireductone dioxygenase 1 physically interacts with Arabidopsis thaliana G protein beta, and acireductone dioxygenase enzymatic activity is stimulated by Arabidopsis thaliana G protein beta in vitro. Overexpression of acireductone dioxygenase 1 suppresses the 2-day-old etiolated phenotype of agb1-2. Acireductone dioxygenase 1 and Arabidopsis thaliana G protein beta both control embryonic hypocotyl length by modulating cell division. They also may contribute to the production of ethylene, a product of the methionine salvage pathway. Arabidopsis thaliana G protein beta regulates acireductone dioxygenase 1 activity to control cell division, possible mechanism for Arabidopsis thaliana G protein beta activation of acireductone dioxygenase 1 activity, overview); Arabidopsis thaliana [Friedman 2011]
- physiological function (the enzyme regulates the activity of matrix metalloproteinase I, which is involved in tumor metastasis, by binding the cytoplasmic transmembrane tail peptide of matrix metalloproteinase I); Homo sapiens [Liu 2020]
- physiological function (transgenic rice plants overexpressing isoform ARD4 exhibit root growth characteristics including faster radical emergence, more rapid elongation of primary roots, early initiation of crown/lateral roots, and higher root biomass than the non-transgenic plants); Oryza sativa Indica Group [Ramanathan 2018]

Expression:
- up-regulated (the enzyme is strongly induced by submergence, drought, salinity, PEG6000, and mechanical damage stresses and exhibits high expression level in senescent leaves); Oryza sativa Japonica Group [Liang 2019]
- up-regulated (the transcript level of isoform ARD4 is induced during apple fruit ripening and after apple plants are being treated with cold stress); Malus domestica [Guo 2020]

Localisation:
- cytosol; Trypanosoma cruzi [Quintero-Troconis 2018]
- nucleus; Oryza sativa Japonica Group [Liang 2019]

Source tissue:
- fruit; Malus domestica [Guo 2020]
- internode (strongly induced in adventitious roots and in the youngest internode of partially submerged plants); Oryza sativa [Sauter 2005]
- leaf; Oryza sativa Japonica Group, Oryza sativa Indica Group [Liang 2019, Ramanathan 2018]
- liver; Homo sapiens [Chang 2016]
- panicle; Oryza sativa Japonica Group [Liang 2019]
- root; Oryza sativa Japonica Group [Liang 2019]
- root (strongly induced in adventitious roots and in the youngest internode of partially submerged plants); Oryza sativa [Sauter 2005]
- stem; Oryza sativa Japonica Group [Liang 2019]

Variants:
- usage of three tDNA insertion mutant alleles, ard1-1 (SALK_119327), ard1-2 (GABI_595C04), and ard1-3 (SALK_034308).; Arabidopsis thaliana [Friedman 2011]
- D101A (about 60% of wild-type activity); Klebsiella oxytoca [Chai 2008]
- E100A (about 2% of wild-type activity. E100 is not essential for metal binding); Klebsiella oxytoca [Chai 2008]
- E102A (no catalytic activity); Klebsiella oxytoca [Chai 2008]
- E91A (no activity); Saccharomyces cerevisiae [Hirano 2005]
- E94A (no activity); Homo sapiens [Hirano 2005]
- E95A (about 4% of wild-type activity); Klebsiella oxytoca [Chai 2008]
- H140A (no catalytic activity); Klebsiella oxytoca [Chai 2008]
- H140F (no catalytic activity); Klebsiella oxytoca [Chai 2008]
- H96A (no catalytic activity); Klebsiella oxytoca [Chai 2008]
- H98A (no catalytic activity); Klebsiella oxytoca [Chai 2008]
- H98S (mutation results in the formation of a stable soluble protein that while structurally different from ARD shows a high degree of similarity to the ARD' enzyme); Mus musculus [Ju 2006]
- H98S (no catalytic activity. Mutant exhibits little affinity for either Ni2+ or Fe2+, indicating that His 98 is likely involved in binding both metals); Klebsiella oxytoca [Chai 2008]

Subunits:
- homology modeling of acireductone dioxygenase 1, overview; Arabidopsis thaliana [Friedman 2011]
- monomer (1 * 20000, SDS-PAGE); Klebsiella pneumoniae [Dai 2001]
- monomer (1 * 21500, calculated); Mus musculus [Deshpande 2016]
- monomer (1 * 37600, calculated from amino acid sequence); Trypanosoma cruzi [Quintero-Troconis 2018]
- monomer (1 * 40000, SDS-PAGE); Trypanosoma cruzi [Quintero-Troconis 2018]
- monomer (x-ray crystallography); Mus musculus [Ju 2006]

Molecular weight:
- 20000 Da (1 * 20000, SDS-PAGE); Klebsiella pneumoniae [Dai 2001]
- 20240 Da (mass spectrometry); Klebsiella pneumoniae, Klebsiella oxytoca [Dai 2001, Dai 1999]
- 23000-26000 Da (gel filtration); Mus musculus [Deshpande 2016]
- 43000 Da (gel filtration); Trypanosoma cruzi [Quintero-Troconis 2018]

pI:
- 5.7 (calculated from amino acid sequence); Trypanosoma cruzi [Quintero-Troconis 2018]

Thermal stability:
- Ni2+-bound ARD is the most stable followed by Co2+ and Fe2+, and Mn2+-bound ARD being the least stable; Homo sapiens [Deshpande 2017]
- 43 °C (Mn2+ bound enzyme, melting temperature); Mus musculus [Deshpande 2016]
- 58 °C (Ni2+ bound enzyme, melting temperature); Mus musculus [Deshpande 2016]

Crystal structure:
- crystal structure analysis; Klebsiella oxytoca [Allpress 2013]
- enzyme in complex with selenomethionine, sitting drop vapor diffusion method, using 1:0.8 sodium acetate (0.1 M), ammonium sulfate (2.0 M pH 4.5); Homo sapiens [Milaczewska 2018]
- Ni- and Co-bound proteins. Both Ni and Co present an octahedral coordination geometry in the active site bound to protein ligands H88, H90, H133 and E94. Additionally, two distinct water (or hydroxide) ligands bind to the metal ion center; Mus musculus [Deshpande 2016]
- quantum-classical dynamics simulations with Co2+ bound. Both Fe2+-like (reaction of EC 1.13.11.54) and Ni2+-like (reaction of EC 1.13.11.53) routes are accessible to Co2+-ARD. with low spin Co2+, the reaction exclusively follows the Fe2+-dependent pathways, producing alpha-keto acid precursor of methionine and formate, while the high spin Co2+ path contains a bifurcation in the pathway that follows along both the Fe2+-dependent pathway and Ni2+-dependent pathway that produces methylthiopropionate, carbon monoxide and formate; Klebsiella oxytoca [Valdez 2014]

Cloning:
- expressed in Escherichia coli BL21 (DE3) codon Plus RIPL cells; Homo sapiens [Milaczewska 2018]
- expressed in Escherichia coli BL21(DE3) cells; Trypanosoma cruzi [Quintero-Troconis 2018]
- expressed in Escherichia coli BL21(DE3)-CodonPlus-RIPL cells; Homo sapiens [Liu 2020]
- expressed in Escherichia coli strain BL21(DE3)pLysS; Mus musculus [Ju 2006]
- expressed in Oryza sativa subsp. indica rice variety ASD16 through; Oryza sativa Indica Group [Ramanathan 2018]
- expressed in Solanum lycopersicum cultivar Micro-Tom and in Nicotiana tabacum; Malus domestica [Guo 2020]
- expression in Escherichia coli; Klebsiella oxytoca, Oryza sativa, Homo sapiens [Dai 1999, Sauter 2005, Chai 2008, Deshpande 2017]
- transient expression of GFP-acireductone dioxygenase 1 in Arabidopsis thaliana protoplasts. The coding regions of ARD14 are cloned into pDEST17TM and pDEST15TM containing an N-terminal poly-His tag and an N-terminal GST tag, respectively, and are expressed in Escherichia coli strain Rosetta BL21; Arabidopsis thaliana [Friedman 2011]

Purification:
- Ni-NTA resin column chromatography and Superdex 200 gel filtration; Homo sapiens [Milaczewska 2018]
- recombinant; Klebsiella oxytoca, Oryza sativa [Dai 1999, Sauter 2005]
- recombinant His-tagged acireductone dioxygenase 1 and GST-tagged acireductone dioxygenase 1 by nickel affinity and glutathione affinity chromatographies, respectively; Arabidopsis thaliana [Friedman 2011]
- Strep-Tactin resin column chromatography; Homo sapiens [Liu 2020]

Application:
- medicine (matrix metalloproteinase MT1-MMP physically interacts with claudin-1 and acireductone dioxygenase 1, both associated with hepatitis C virus cell entry. Positive cytoplasmic ADI1 in liver biopsies is associated with higher serum hepatitis C virus RNA levels. Positive MT1-MMP and ADI1 interaction is associated with lower tissue hepatitis C virus RNA levels. Hepatic hepatitis C virus RNA levels are positively associated with ADI1 levels in the MT1-MMP and ADI1 coimmunoprecipitates); Homo sapiens [Chang 2016]

Names used:
- 1,2-dihydroxy-3-keto-5-methylthiopentene dioxygenase; Oryza sativa Indica Group [Ramanathan 2018]
- aci-reductone dioxygenase; Homo sapiens, Saccharomyces cerevisiae [Hirano 2005]
- acireductone dioxygenase; Klebsiella oxytoca [Allpress 2013]
- acireductone dioxygenase 1; Arabidopsis thaliana [Friedman 2011]
- ADI1; Homo sapiens [Chang 2016, Deshpande 2017]
- ARD; Homo sapiens [Deshpande 2017, Liu 2020]
- ARD'; Klebsiella pneumoniae, Mus musculus, Klebsiella oxytoca [Dai 2001, Ju 2006, Allpress 2013]
- ARD1; Arabidopsis thaliana, Oryza sativa Japonica Group [Friedman 2011, Liang 2019]
- ARD4; Malus domestica, Oryza sativa Indica Group [Guo 2020, Ramanathan 2018]
- ARDp; Trypanosoma cruzi [Quintero-Troconis 2018]
- Fe(II)-bound acireductone dioxygenase; Homo sapiens [Liu 2020]
- Fe-ARD; Homo sapiens [Milaczewska 2018]
- MTCBP-1; Homo sapiens [Hirano 2005]
- MtnD; Klebsiella oxytoca [Valdez 2014]
- OsARD1; Oryza sativa [Sauter 2005]
- Ymr009p; Saccharomyces cerevisiae [Hirano 2005]

References:
[Dai 2001] Dai, Y.; Pochapsky, T.C.; Abeles, R.H. Mechanistic studies of two dioxygenases in the methionine salvage pathway of Klebsiella pneumoniae (2001), Biochemistry, 40, 6379-6387.
[Dai 1999] Dai, Y.; Wensink, P.C.; Abeles, R.H. One protein, two enzymes (1999), J. Biol. Chem., 274, 1193-1195.
[Sauter 2005] Sauter, M.; Lorbiecke, R.; Ouyang, B.; Pochapsky, T.C.; Rzewuski, G. The immediate-early ethylene response gene OsARD1 encodes an acireductone dioxygenase involved in recycling of the ethylene precursor S-adenosylmethionine (2005), Plant J., 44, 718-729.
[Hirano 2005] Hirano, W.; Gotoh, I.; Uekita, T.; Seiki, M. Membrane-type 1 matrix metalloproteinase cytoplasmic tail binding protein-1 (MTCBP-1) acts as an eukaryotic aci-reductone dioxygenase (ARD) in the methionine salvage pathway (2005), Genes Cells, 10, 565-574.
[Ju 2006] Ju, T.; Goldsmith, R.B.; Chai, S.C.; Maroney, M.J.; Pochapsky, S.S.; Pochapsky, T.C. One protein, two enzymes revisited: A structural entropy switch interconverts the two isoforms of acireductone dioxygenase (2006), J. Mol. Biol., 363, 823-834.
[Chai 2008] Chai, S.C.; Ju, T.; Dang, M.; Beaulieu Goldsmith, R.; Maroney, M.J.; Pochapsky, T.C. Characterization of metal binding in the active sites of acireductone dioxygenase isoforms from Klebsiella ATCC 8724 (2008), Biochemistry, 47, 2428-2438.
[Allpress 2013] Allpress, C.J.; Grubel, K.; Szajna-Fuller, E.; Arif, A.M.; Berreau, L.M. Regioselective aliphatic carbon-carbon bond cleavage by a model system of relevance to iron-containing acireductone dioxygenase (2013), J. Am. Chem. Soc., 135, 659-668.
[Friedman 2011] Friedman, E.; Wang, H.; Jiang, K.; Perovic, I.; Deshpande, A.; Pochapsky, T.; Temple, B.; Hicks, S.; Harden, T.; Jones, A. Acireductone dioxygenase 1 (ARD1) is an effector of the heterotrimeric G protein beta subunit in Arabidopsis (2011), J. Biol. Chem., 286, 30107-30118.
[Deshpande 2016] Deshpande, A.R.; Wagenpfeil, K.; Pochapsky, T.C.; Petsko, G.A.; Ringe, D. Metal-dependent function of a mammalian acireductone dioxygenase (2016), Biochemistry, 55, 1398-1407 .
[Valdez 2014] Valdez, C.; Gallup, N.; Alexandrova, A. Co2+ acireductone dioxygenase Fe2+ mechanism, Ni2+ mechanism, or something else? (2014), Chem. Phys. Lett., 604, 77-82 .
[Chang 2016] Chang, M.L.; Huang, Y.H.; Cheng, J.C.; Yeh, C.T. Interaction between hepatic membrane type 1 matrix metalloproteinase and acireductone dioxygenase 1 regulates hepatitis C virus infection (2016), J. Viral Hepat., 23, 256-266 .
[Deshpande 2017] Deshpande, A.R.; Pochapsky, T.C.; Petsko, G.A.; Ringe, D. Dual chemistry catalyzed by human acireductone dioxygenase (2017), Protein Eng. Des. Sel., 30, 197-204 .
[Liu 2020] Liu, X.; Garber, A.; Ryan, J.; Deshpande, A.; Ringe, D.; Pochapsky, T.C. A model for the solution structure of human Fe(II)-bound acireductone dioxygenase and interactions with the regulatory domain of matrix metalloproteinase I (MMP-I) (2020), Biochemistry, 59, 4238-4249 .
[Quintero-Troconis 2018] Quintero-Troconis, E.; Buelvas, N.; Carrasco-Lopez, C.; Domingo-Sananes, M.; Gonzalez-González, L.; Ramirez-Molina, R.; Osorio, L.; Lobo-Rojas, A.; Caceres, A.; Michels, P.; Acosta, H.; Quinones, W.; Concepcion, J. Enolase from Trypanosoma cruzi is inhibited by its interaction with metallocarboxypeptidase-1 and a putative acireductone dioxygenase (2018), Biochim. Biophys. Acta Proteins Proteom., 1866, 651-660 .
[Milaczewska 2018] Milaczewska, A.; Kot, E.; Amaya, J.; Makris, T.; Zaj?c, M.; Korecki, J.; Chumakov, A.; Trzewik, B.; Kedracka-Krok, S.; Minor, W.; Chruszcz, M.; Borowski, T. On the structure and reaction mechanism of human acireductone dioxygenase (2018), Chemistry, 24, 5225-5237 .
[Liang 2019] Liang, S.; Xiong, W.; Yin, C.; Xie, X.; Jin, Y.J.; Zhang, S.; Yang, B.; Ye, G.; Chen, S.; Luan, W.J. Overexpression of OsARD1 improves submergence, drought, and salt tolerances of seedling through the enhancement of ethylene synthesis in rice (2019), Front. Plant Sci., 10, 1088 .
[Guo 2020] Guo, T.; Zhang, X.; Li, Y.; Liu, C.; Wang, N.; Jiang, Q.; Wu, J.; Ma, F.; Liu, C. Overexpression of MdARD4 accelerates fruit ripening and increases cold hardiness in tomato (2020), Int. J. Mol. Sci., 21, 6182 .
[Ramanathan 2018] Ramanathan, V.; Rahman, H.; Subramanian, S.; Nallathambi, J.; Kaliyaperumal, A.; Manickam, S.; Ranganathan, C.; Muthurajan, R. OsARD4 encoding an acireductone dioxygenase improves root architecture in rice by promoting development of secondary roots (2018), Sci. Rep., 8, 15713 .